MNXR161165: Phospholipid: diacylglycerol acyltransferase (20:5(5Z,8Z,11Z,14Z,17Z)/20:5(5Z,8Z,11Z,14Z,17Z)/16:0)

Reaction: 1,2-Diacyl-sn-glycerol(20:5(5Z,8Z,11Z,14Z,17Z)/20:5(5Z,8Z,11Z,14Z,17Z)) + Phosphatidylcholine(16:0/16:0) = 1-16:0-2-lysophosphatidylcholine + Triacylglycerol (20:5(5Z,8Z,11Z,14Z,17Z)/20:5(5Z,8Z,11Z,14Z,17Z)/16:0)
Not balanced or not checked.
Compounds:
- 1,2-Diacyl-sn-glycerol(20:5(5Z,8Z,11Z,14Z,17Z)/20:5(5Z,8Z,11Z,14Z,17Z)) (MNXM1091561; biggM:12dgr205n3)
- Phosphatidylcholine(16:0/16:0) (MNXM1093717; biggM:pc160)
- 1-16:0-2-lysophosphatidylcholine (MNXM1091649; biggM:1agpc160)
- Triacylglycerol (20:5(5Z,8Z,11Z,14Z,17Z)/20:5(5Z,8Z,11Z,14Z,17Z)/16:0) (MNXM1094226; biggM:tag205n3205n3160)

The same reaction in each source database:
- BiGG PLDAGAT_EPA_EPA_PALM_PC_2_c (Phospholipid: diacylglycerol acyltransferase (20:5(5Z,8Z,11Z,14Z,17Z)/20:5(5Z,8Z,11Z,14Z,17Z)/16:0)): 1-16:0-2-lysophosphatidylcholine + Triacylglycerol (20:5(5Z,8Z,11Z,14Z,17Z)/20:5(5Z,8Z,11Z,14Z,17Z)/16:0) = 1,2-Diacyl-sn-glycerol(20:5(5Z,8Z,11Z,14Z,17Z)/20:5(5Z,8Z,11Z,14Z,17Z)) + Phosphatidylcholine(16:0/16:0)
